c-Fos-c-Jun-SAF-1 complex
Homo sapiens, CORUM

Functions: DNA binding; regulation of DNA-templated transcription
Cell line: HTB-94 cells
Purification: coimmunoprecipitation
Reference: PMID 19028685

Subunits (3):
- JUN (Jun proto-oncogene, AP-1 transcription factor subunit): Transcription factor Jun
- FOS (Fos proto-oncogene, AP-1 transcription factor subunit): Protein c-Fos
- MAZ (MYC associated zinc finger protein): Myc-associated zinc finger protein
